Target: ZNF594
Organism: Homo sapiens
Identifier: Q96JF6
Protein name: Zinc finger protein 594

Regulation collected from pathway and interaction resources:
1. Binding partners, no direction known: GOLGA2 [HPRD, SPIKE; PMID 16169070, 17145710]

Intercellular roles and location: intracellular